Thalidomide
Macaca fascicularis, Comparative Toxicogenomics Database, MeSH D013792

Thalidomide results in increased expression of mRNA:
- AKT1, ARHGEF7, DOCK1, FMNL2, FMNL3, GSK3B, PALLD, PDGFRB, VAV2 (PMID 19751816)

Thalidomide results in decreased expression of mRNA:
- VEGFA (PMID 19751816)

Interactions in context:
- CYP3A4 protein results in increased hydroxylation of Thalidomide (PMID 20443640)
- [CYP3A4 protein results in increased hydroxylation of Thalidomide] which results in increased chemical synthesis of 5-hydroxythalidomide (PMID 20443640)
- CYP3A5 protein results in increased hydroxylation of Thalidomide (PMID 20443640)
- [CYP3A5 protein results in increased hydroxylation of Thalidomide] which results in increased chemical synthesis of 5-hydroxythalidomide (PMID 20443640)
